Pathway figure: Heme oxygenase-1(HO-1) regulates Golgi stress and attenuates endotoxin-induced acute lung injury through hypoxia inducible factor-1A (HIF-1A)/HO-1 signaling pathway
Paper: Heme oxygenase-1(HO-1) regulates Golgi stress and attenuates endotoxin-induced acute lung injury through hypoxia inducible factor-1α (HIF-1α)/HO-1 signaling pathway. Xiangyun Li, et al. Free Radic Biol Med. 2021 Jan 23 ;165:243-253. PMC7825924, AF1

Caption: Figure.
